MNXR204876: reaction in the MetaNetX namespace

Reaction: D-glucose (MNXM1364061) + Alpha-D-Glucose 1,6-bisphosphate (MNXM1560541) = 2 D-glucopyranose 1-phosphate (MNXM1364212) + H(+) (MNXM1)
Mass and charge balanced.
Compounds:
- D-glucose (MNXM1364061; chebi:4167), C6H12O6, charge 0, SMILES OC[C@H]1OC(O)[C@H](O)[C@@H](O)[C@@H]1O
- Alpha-D-Glucose 1,6-bisphosphate (MNXM1560541; vmhM:M01966), C6H11O12P2, charge -3, SMILES O=P([O-])([O-])OC[C@@H]1O[C@@H](OP(=O)([O-])O)[C@@H](O)[C@H](O)[C@H]1O
- D-glucopyranose 1-phosphate (MNXM1364212; chebi:57629), C6H11O9P, charge -2, SMILES O=P([O-])([O-])OC1O[C@H](CO)[C@@H](O)[C@H](O)[C@H]1O
- H(+) (MNXM1; mnx:PROTON), H, charge 1, SMILES [H+]

The same reaction in each source database:
- VMH G1PPT: h + 2 D-Glucose 1-phosphate => D-glucose + Alpha-D-Glucose 1,6-bisphosphate
- VMH G1PPTi: h + 2 D-Glucose 1-phosphate => D-glucose + Alpha-D-Glucose 1,6-bisphosphate
